Receptor: ALOX5
Organism: Homo sapiens
Protein name: Polyunsaturated fatty acid 5-lipoxygenase

Ligands in cell-cell communication lists:
- ALOX5AP (Arachidonate 5-lipoxygenase-activating protein): listed by CellTalkDB, Guide to Pharmacology (via LIANA), LRdb, NicheNet v1, NicheNet v2, OmniPath ligrecextra, iTALK; stimulation; PMID 27592027, 26396238, 26327594, 9445303, 19233132
- PTGS2 (Prostaglandin G/H synthase 2): listed by CellTalkDB, LIANA consensus, LRdb, OmniPath ligrecextra, iTALK; PMID 32196115
- APP (Amyloid-beta precursor protein): listed by NicheNet v1; predicted